# Estradiol
Organism: Mus musculus

Receptors in cell-cell communication lists:
1. Esr1 (Estrogen receptor): listed by MEBOCOST; metabolite nuclear receptor; PMID 28490809, 9925803
2. Esr2 (Estrogen receptor beta): listed by MEBOCOST; metabolite nuclear receptor; PMID 25765287, 20173016
3. Gper1 (G protein-coupled estrogen receptor 1): listed by MEBOCOST; metabolite receptor
4. Nr1i2 (Nuclear receptor subfamily 1 group I member 2): listed by MEBOCOST; metabolite nuclear receptor